Organism: Homo sapiens
Source: PhosphoSitePlus regulatory sites

Modified sites with a known effect (3):
- T59 phosphorylation: PGGSGQYtHKVYHVG | domain IP_trans | function: intracellular localization | PMID 12225667
- S382 phosphorylation: DFIDAFAsPVEAEGT | function: molecular association, regulation | protein binding: PLK1 (induced) | PMID 15125835
- T794 phosphorylation: LEMLVPStPTSTSGA | domain DDHD | function: molecular association, regulation | protein binding: PLK1 (induced) | PMID 15125835

Protein: PITPNM1 (phosphatidylinositol transfer protein membrane associated 1)
Protein type: Cell surface
UniProt: O00562
